# Limaprost
KEGG drug group DG01271

Class:
* Blood modifier agent
* DG01950  Antithrombotic agent
* DG01712  Antiplatelet agent
* Hormonal agent
* DG01961  Prostaglandin derivative
* DG01611  Prostaglandin E1 derivative

Members:
* D02722  Limaprost (INN)
* D02860  Limaprost alfadex (JP18)  <JP>

Comment:
* ATC code: B01AC28
